EDC3: pathway-derived functional interactions
Reactome functional interaction network. Organism: Homo sapiens.

EDC3 acts on [catalysis] LSM1, LSM2, LSM3, LSM4, LSM5, LSM6, LSM7, PATL1.
EDC3 is functionally linked, without direction, to [same complex] DCP1A, DCP1B, DCP2, DDX6, EDC4.